Signalling family: Signaling by FC receptor
Organism: Homo sapiens
Source: CellPhoneDB v5

Ligand -> receptor pairs (+ joins subunits):
1. FCER2 -> CR2 (receptor-receptor; PMID 16785534)
2. FCER2 -> FGFR2 (receptor-receptor)
3. FCER2 -> ITGB2+ITGAM (receptor-receptor; PMID 7621072, 8745401)
4. FCER2 -> ITGAV+ITGB3 (receptor-receptor; PMID 10037797)
5. FCER2 -> ITGAX+ITGB2 (receptor-receptor; PMID 7621072)

Ligand-side genes: FCER2 (Low affinity immunoglobulin epsilon Fc receptor)
Receptor genes: CR2 (Complement receptor type 2); FGFR2 (Fibroblast growth factor receptor 2); ITGAM (Integrin alpha-M); ITGAV (Integrin alpha-V); ITGAX (Integrin alpha-X); ITGB2 (Integrin beta-2); ITGB3 (Integrin beta-3)